Reaction catalysed:
- benzyl alcohol + acetyl-CoA = benzyl acetate + CoA
- (E)-cinnamyl alcohol + acetyl-CoA = (E)-cinnamyl acetate + CoA
Rhea reactions: benzyl alcohol + acetyl-CoA = benzyl acetate + CoA (RHEA:36147); (E)-cinnamyl alcohol + acetyl-CoA = (E)-cinnamyl acetate + CoA (RHEA:36151)
Pathways recorded on its proteins:
- Aromatic compound metabolism; benzoyl-CoA degradation (1)
- Aromatic compound metabolism; phenylpropanoid biosynthesis (1)

Swiss-Prot proteins (4 in 2 organisms):
- Clarkia breweri (Fairy fans) (Eucharidium breweri): BEAT (O64988), BEAT (Q9SPU3)
- Petunia hybrida (Petunia): BEBT1 (Q6E593), CFAT (A1XWY7)

This is EC 2.3.1.224, acetyl-CoA-benzylalcohol acetyltransferase.
Class: Transferases (EC 2.-.-.-) > Acyltransferases (EC 2.3.-.-) > Transferring groups other than amino-acyl groups (EC 2.3.1.-)
Comments:
- The enzyme is found in flowers like Clarkia breweri, where it is important for floral scent production.
- Unlike EC 2.3.1.84 this enzyme is active with alcohols that contain a benzyl ring.
